# toluene,ferredoxin:oxygen oxidoreductase (methyl-hydroxylating)
KEGG reaction R02550
Also called: toluene/o-xylene monooxygenase

[Equation]
Benzyl alcohol + 2 Oxidized ferredoxin + H2O <=> Toluene + Oxygen + 2 Reduced ferredoxin + 2 H+

[Compounds]
- H2O (C00001, H2O)
- Oxygen (C00007, O2)
- H+ (C00080, H)
- Reduced ferredoxin (C00138)
- Oxidized ferredoxin (C00139)
- Benzyl alcohol (C00556, C7H8O)
- Toluene (C01455, C7H8)

[Substrate-product pairs]
- Benzyl alcohol / Toluene (RC00269)

[Pathways]
- Toluene degradation (map00623)
- Metabolic pathways (map01100)
- Microbial metabolism in diverse environments (map01120)
- Degradation of aromatic compounds (map01220)

[Modules]
- Toluene degradation, toluene => benzoate (M00538)

[Enzymes]
- toluene methyl-monooxygenase (EC 1.14.15.26)
- (EC 1.14.13.-)

[Orthologs]
- toluene methyl-monooxygenase (xylM, K15757)
- toluene methyl-monooxygenase electron transfer component (xylA, K15758)
- toluene monooxygenase system protein A (tmoA, tbuA1, K15760)
- toluene monooxygenase system protein B (tmoB, tbuU, K15761)
- toluene monooxygenase system ferredoxin subunit (tmoC, tbuB, K15762)
- toluene monooxygenase system protein D (tmoD, tbuV, K15763)
- toluene monooxygenase system protein E (tmoE, tbuA2, K15764)
- toluene monooxygenase electron transfer component (tmoF, tbuC, K15765)

[Comment]
- Oxidized ferredoxin is re-reduced by NADH (see R05875)

[Cross-references]
- RHEA: 51595
